7,8-dihydroneopterin triphosphate biosynthesis in Leptospira biflexa serovar Patoc (strain Patoc 1 / Ames)

Class: Cofactor biosynthesis

Sub-pathway: 7,8-dihydroneopterin triphosphate from GTP
Step 1 of 1: GTP cyclohydrolase 1, gene folE (LBF_3333), UniProt B0S8X8, EC 3.5.4.16
  GTP + H2O = 7,8-dihydroneopterin 3'-triphosphate + formate + H(+) [RHEA:17473]
  Evidence for the pathway: by sequence model
